Questin (cpd01028) in ModelSEED biochemistry

formula C16H12O5, charge 0, mass 284.0; SMILES COc1cc(O)cc2c1C(=O)c1c(O)cc(C)cc1C2=O; InChIKey UUNPIWCQMVNINR-UHFFFAOYSA-N

Synonyms: 5-hydroxy-4-methoxy-7-methyl-9,10-dioxo-9,10-dihydroanthracen-2-olate

KEGG C01448; MetaCyc QUESTIN; ChEBI 57676

Formed in:
- S-Adenosyl-L-methionine + Emodin <=> S-Adenosyl-homocysteine + H+ + Questin (rxn40265, EC 2.1.1.283)
Consumed in:
- NADPH + O2 + Questin => NADP + Demethylsulochrin (rxn01744, EC 1.14.13.43)